Metabolic pathways featuring Gamma-Glu dipeptides and AHB
Metabolomic patterns and alcohol consumption in African Americans in the Atherosclerosis Risk in Communities Study. Yan Zheng, et al. Am J Clin Nutr. 2014 Jun;99(6):1470-1478. PMC4021786, F3

Metabolic pathways featuring γ-Glu dipeptides and AHB. The metabolites in the γ-glutamyl peptide pathway (in the left box) were negatively related to alcohol consumption; 2-hydroxybutyrate and branched-chain α-keto acids (in the right bottom boxes, AHB-related metabolites) were positively related to alcohol consumption. BC, branched chain; AHB, 2-hydroxybutyrate; TCA, tricarboxylic acid; γ-Glu, γ-glutamyl.
